Organism: Mus musculus
Source: CORUM 5.0

Subunits:
- Myo15a
- Whrn

Complex: Myo15a-Whrn (short isoform 6) complex